Reaction: UDP (MNXM1102128) + 3-(2-[N-Acetyl-beta-D-glucosaminyl]-alpha-D-mannosyl)-beta-D- mannosyl-R (MNXM735166) = UDP-N-acetyl-alpha-D-glucosamine (MNXM1104529) + 3-(alpha-D-Mannosyl)-beta-D-mannosyl-R (MNXM741558)
Not balanced or not checked.

The same reaction in each source database:
- ModelSEED: UDP-N-acetylglucosamine + 3-(alpha-D-Mannosyl)-beta-D-mannosyl-R = UDP + 3-(2-[N-Acetyl-beta-D-glucosaminyl]-alpha-D-mannosyl)-beta-D- mannosyl-R

Names: alpha-1,3-mannosyl-glycoprotein 2-beta-N-acetylglucosaminyltransferase; 2.4.1.101-RXN.c; GnTI; N-acetylglucosaminyltransferase I; N-glycosyl-oligosaccharide-glycoprotein N-acetylglucosaminyltransferase I; UDP-N-acetyl-D-glucosamine:3-(alpha-D-mannosyl)-beta-D-mannosyl-glycoprotein 2-beta-N-acetyl-D-glucosaminyltransferase; UDP-N-acetylglucosaminyl:alpha-1,3-D-mannoside-beta-1,2-N-acetylglucosaminyltransferase I; UDP-N-acetylglucosaminyl:alpha-3-D-mannoside beta-1,2-N-acetylglucosaminyltransferase I; alpha-1,3-mannosyl-glycoprotein beta-1,2-N-acetylglucosaminyltransferase; uridine diphosphoacetylglucosamine-alpha-1,3-mannosylglycoprotein beta-1,2-N-acetylglucosaminyltransferase; 2.4.1.101-RXN.g
EC numbers: 2.4.1.101 (alpha-1,3-mannosyl-glycoprotein 2-beta-N-acetylglucosaminyltransferase)
Source identifiers: ModelSEED rxn17492, ModelSEED rxn37917
MetaNetX MNXR174057
